Predicted human protein complexes, hu.MAP 2.0, confidence level 4 of 5 (1 is the highest)

Complex 05285: IL1F10, PTGR1, ODC1, TCHH, OAZ3
Complex 05288: ATP6V1A, PFKP, PFKM, PFKL
Complex 05293: TMEM183BP, NLRX1, C4A, PVR
Complex 05294: BNIP3L, BCAS3, APPL1, WIPI2, MASTL, PHAF1
Complex 05307: CHORDC1, PITPNB, CSRP1, PCYT2, LAP3
Complex 05308: TMEM59L, RNF130, MCOLN3, MCOLN1
Complex 05309: AKT1S1, SBDS, FGB
Complex 05311: TRIB2, MALT1, STK40, TRIB1, ETV5, ETS2, COP1, DET1, ETV1
Complex 05313: FAM184A, C4orf46, CDR2L, STX1A, CDR2
Complex 05322: ALOX12B, PLEKHA3, NR2E3, HAL
Complex 05323: IL6ST, TRPM3, OSM
Complex 05325: THAP12, ZNF574
Complex 05328: PPP1R9B, SORBS2, HSPB7, FLNC, FLNA
Complex 05333: NXF2;NXF2B, ZC3HC1, DYNLL2, LRFN4, LNX1
Complex 05340: EPHA10, EPHA3, EPHA7
Complex 05343: CAPN12, CPLX3
Complex 05348: MAP7D2, KIF20A
Complex 05351: HMOX2, CISD2, UGT8
Complex 05357: ZBTB39, CIAO3
Complex 05363: PGBD1, PGBD2
Complex 05364: CIRBP, TRIR
Complex 05365: HNRNPLL, ARPC1A, ARPC5L, ACTR3B, ARPC1B, CHURC1, STXBP1, ARPC5, ACTR3, ARPC3, ESRP2, ARPC4, ARPC2, ACTR2, TBX3, DIS3, DXO
Complex 05373: ZNF479, ZNF254
Complex 05376: HTRA2, CASP9, BIRC8, XIAP
Complex 05380: KLHDC8B, CYP27A1, TXNDC9, TUBAL3, FBXW4, PDCD5, PDCL3, CCT6A, CCT6B, CCT7, CCT4, CCT5, CCT8, TCP1, CCT3, CCT2
Complex 05388: COMTD1, USP28, IFRD1
Complex 05392: TOX4, TOX2, TOX
Complex 05395: ARF1, COQ3, ARF4, ARL1, ARF5
Complex 05400: SAFB2, PCF11, CLP1
Complex 05404: MAGEA2;MAGEA2B, ATP6V1G2, ATP6V1B1, ATP6V1E2, ATP6V1C2, NCOA7
Complex 05405: CENPM, CENPH
Complex 05406: TXNDC16, FOXRED2, CERCAM, GGH
Complex 05407: CATSPERD, TBC1D20, HLCS
Complex 05413: ADGRA3, STAM2, LZIC, DDI2, STAM, HGS
Complex 05416: TUBGCP4, TUBGCP6, TUBGCP2, TUBGCP3, TUBGCP5, TUBG2, MZT2A, MZT2B, NEDD1, TUBG1, MZT1, NME7
Complex 05417: EEF1B2, EEF1A2, VARS1, EEF1G, EEF1D, NXPH2, EIF5B, CARS1, QTRT2, KTN1
Complex 05418: TOMM40L, TOMM22, TOMM40
Complex 05420: H2BC11, FGA
Complex 05421: NPTXR, SFTPC
Complex 05423: BCKDHA, BCKDHB, PPM1K, DBT